The Folate Receptor (FR) Family (TC 9.B.92)

Transporter Classification Database family. Class 9: Incompletely Characterized Transport Systems; subclass 9.B: Putative transport proteins. 6 transport systems.

9.B.92.1.1  Folate binding receptor, FRα (Jones et al. 2017).
  Example: FRα of Homo sapiens (P15328) [Animals]
  Protein: FOLR1 (P15328) - Folate receptor alpha - Homo sapiens (Human) - 1 TMS - Cell membrane / Lipid-anchor
  Structures: 4KM6, 4KM7, 4KMX, 4LRH, 5IZQ
  OMIM: 136430
  PMIDs: 2768245, 2527252, 1717147, 1840502, 1581364, 9063895, 15489334, 2538429, 3476960, 7578066, 14517339, 16602701, 17566972, 18780401
  Pfam: PF03024

9.B.92.1.2  IZUMO1R, FolR4, JUNO of 250 aas. Receptor for IZUMO1 present at the cell surface of oocytes (oolemma), which is essential for gamete recognition and fertilization. The IZUMO1:IZUMO1R/JUNO interaction is a necessary adhesion event between sperm and egg that is required for fertilization but is not sufficient for cell fusion. The ligand-receptor interaction probably does not act as a membrane 'fusogen' (Sabetian et al. 2014). Does not bind folate.
  Example: JUNO of Homo sapiens [Animals]
  Protein: IZUMO1R (A6ND01) - Sperm-egg fusion protein Juno - Homo sapiens (Human) - Cell membrane / Lipid-anchor
  Structures: 5F4E, 5F4Q, 5JKA, 5JKB, 5JKC, 5JKD, 5JKE

9.B.92.1.3  Riboflavin binding protein, RBP, of 242 aas and 1 N-terminal TMS. It is believed to play a role in riboflavin transport (White and Merrill 1988; Foraker et al. 2003).
  Example: RBP of Pelodiscus sinensis japonicus (Chinese soft-shelled turtle)
  Protein: P79849 - Riboflavin binding protein - Pelodiscus sinensis japonicus (Chinese soft-shelled turtle)

9.B.92.1.4  Uncharacterized protein of 265 aas
  Example: UP of Branchiostoma floridae (Florida lancelet) (Amphioxus)
  Protein: C3Z5S0 - Uncharacterized protein - Branchiostoma floridae (Florida lancelet) - 1 TMS

9.B.92.2.1  Retbindin of 229 aas and 1 N-terminal TMS. Riboflavin-binding protein that may play a role in retinal flavin transport. It is an extracellular riboflavin binding protein found in the photoreceptor/retinal pigment epithelium interface (Kelley et al. 2015).
  Example: Retbindin of Homo sapiens
  Protein: RTBDN (Q9BSG5) - Retbindin - Homo sapiens (Human) - 1 TMS - Secreted

9.B.92.2.2  Retbindin of 323 aas and 1 or 2 TMSs, RTBDN.
  Example: Retbindin of Monodelphis domestica (Gray short-tailed opossum)
  Protein: K7E4M5 - Uncharacterized protein - Monodelphis domestica (Gray short-tailed opossum) - 1 TMS